Mepivacaine Action Pathway (SMP0000399, PW000405)

Organism: Homo sapiens
Category: Metabolite Pathway / Drug Action

Summary:
Mepivacaine exerts its local anaesthetic effect by blocking voltage-gated sodium channels in peripheral neurons. Mepivacaine diffuses across the neuronal plasma membrane in its uncharged base form. Once inside the cytoplasm, it is protonated and this protonated form enters and blocks the pore of the voltage-gated sodium channel from the cytoplasmic side. For this to happen, the sodium channel must first become active so that so that gating mechanism is in the open state. Therefore mepivacaine preferentially inhibits neurons that are actively firing.

Steps:
1. Transport: Potassium [Cytoplasm] => Potassium [Extracellular Space]; transporter: Nicotinic Acetylcholine Receptor (CHRNB2, CHRNA4), Voltage Gated Potassium Channel (KCND2, KCNIP2)
2. Transport: Sodium [Extracellular Space] => Sodium [Cytoplasm]; transporter: Sodium channel (SCN10A, SCN1B), Nicotinic Acetylcholine Receptor (CHRNB2, CHRNA4)
3. Transport: Calcium [Extracellular Space] => Calcium [Cytoplasm]; transporter: L type Calcium channel (CACNA2D2, CACNB1, CACNA1A), Nicotinic Acetylcholine Receptor (CHRNB2, CHRNA4), Glutamate receptor ionotropic (GRIN3A, GRIN2A, GRIN1)
4. Transport: Norepinephrine => Norepinephrine [Extracellular Space]
5. Transport: Sodium [Extracellular Space] + Norepinephrine [Extracellular Space] => Norepinephrine + Sodium; transporter: Sodium-dependent noradrenaline transporter (SLC6A2)
6. Transport: Serotonin => Serotonin [Extracellular Space]
7. Transport: Sodium [Extracellular Space] + Serotonin [Extracellular Space] => Serotonin + Sodium; transporter: Sodium-dependent serotonin transporter (SLC6A4)
8. Transport: Sodium [Extracellular Space] + Dopamine [Extracellular Space] => Dopamine + Sodium; transporter: Sodium-dependent dopamine transporter (SLC6A3)
9. Transport: Dopamine => Dopamine [Extracellular Space]
10. Adenosine triphosphate [Neuron, Cytoplasm] + Water [Neuron, Cytoplasm] + 3 Sodium [Neuron, Cytoplasm] + 2 Potassium [Neuron, Extracellular Space] => Adenosine diphosphate [Neuron, Cytoplasm] + Phosphate [Neuron, Cytoplasm] + 3 Sodium [Neuron, Extracellular Space] + 2 Potassium [Neuron, Cytoplasm]; catalyst: Sodium/potassium ATPase (ATP1A3, ATP1A2, FXYD2, ATP1B3, ATP1A4, ATP1B2, ATP1B1, ATP1A1) in Cell Membrane; EC 3.6.3.9
11. Pro-opiomelanocortin (POMC) => Beta-endorphin (POMC); catalyst: Neuroendocrine convertase 2 (PCSK2); EC 3.4.21.94
12. Transport: Beta-endorphin (POMC) => Beta-endorphin (POMC) [Extracellular Space]

Regulation:
Activation (+): Norepinephrine activation of Alpha-1A adrenergic receptor; Alpha-1A adrenergic receptor (ADRA1A) [Cell Membrane]; Norepinephrine [Extracellular Space]
Activation (+): Dopamine activation of dopamine receptor; Dopamine [Extracellular Space]; D(1A) dopamine receptor (DRD1) [Cell Membrane]
Inhibition (-): Mepivacaine inhibition of Sodium channel; Mepivacaine; Sodium channel (SCN1B, SCN10A) [Cell Membrane]
Activation (+): Beta-Endorphin activation of Mu-Type Receptor; Beta-endorphin (POMC) [Extracellular Space]; Mu-type opioid receptor (OPRM1) [Cell Membrane]
Activation (+): Serotonin activate of 5-hydroxytryptamine receptor 1A; 5-hydroxytryptamine receptor 1A (HTR1A) [Cell Membrane]; Serotonin [Extracellular Space]

Linked pathways:
Mepivacaine inhibition of Sodium channel; Beta-Endorphin activation of Mu-Type Receptor; Serotonin activate of 5-hydroxytryptamine receptor 1A; Norepinephrine activation of Alpha-1A adrenergic receptor; Dopamine activation of dopamine receptor

Proteins:
Sodium/potassium-transporting ATPase subunit alpha-3 (ATP1A3, P13637); Alpha-1A adrenergic receptor (ADRA1A, P35348); Glutamate [NMDA] receptor subunit 3A (GRIN3A, Q8TCU5); Sodium channel subunit beta-1 (SCN1B, Q07699); ATPase, (Na+)/K+ transporting, beta 4 polypeptide (B7ZKV8); Beta-endorphin (POMC, P01203); Sodium channel protein type 10 subunit alpha (SCN10A, Q9Y5Y9); Sodium/potassium-transporting ATPase subunit gamma (FXYD2, P54710); Sodium/potassium-transporting ATPase subunit beta-3 (ATP1B3, P54709); Sodium-dependent noradrenaline transporter (SLC6A2, P23975); Neuroendocrine convertase 2 (PCSK2, P16519); Neuronal acetylcholine receptor subunit alpha-4 (CHRNA4, P43681); Pro-opiomelanocortin (POMC, P01189); D(1A) dopamine receptor (DRD1, P21728); Neuronal acetylcholine receptor subunit beta-2 (CHRNB2, P17787); Sodium-dependent serotonin transporter (SLC6A4, P31645); Sodium/potassium-transporting ATPase subunit beta-1 (ATP1B1, P05026); Sodium/potassium-transporting ATPase subunit beta-2 (ATP1B2, P14415); Sodium/potassium-transporting ATPase subunit alpha-4 (ATP1A4, Q13733); Sodium/potassium-transporting ATPase subunit alpha-1 (ATP1A1, P05023); Voltage-dependent calcium channel subunit alpha-2/delta-2 (CACNA2D2, Q9NY47); Sodium-dependent dopamine transporter (SLC6A3, Q01959); Voltage-dependent P/Q-type calcium channel subunit alpha-1A (CACNA1A, O00555); Mu-type opioid receptor (OPRM1, P35372); Glutamate [NMDA] receptor subunit zeta-1 (GRIN1, Q05586); 5-hydroxytryptamine receptor 1A (HTR1A, P08908); Voltage-dependent L-type calcium channel subunit beta-1 (CACNB1, Q02641); Kv channel-interacting protein 2 (KCNIP2, Q9NS61); Glutamate [NMDA] receptor subunit epsilon-1 (GRIN2A, Q12879); Potassium voltage-gated channel subfamily D member 2 (KCND2, Q9NZV8); Sodium/potassium-transporting ATPase subunit alpha-2 (ATP1A2, P50993)

Metabolites:
Adenosine diphosphate; Adenosine triphosphate; Calcium; Dopamine; Mepivacaine; Norepinephrine; Phosphate; Potassium; Serotonin; Sodium; Water

References:
PMID 19465198, PMID 8646465, PMID 9839820, PMID 16641997, PMID 21248752, PMID 7851891, PMID 19710327, PMID 29992740, PMID 11176968, PMID 10049321, PMID 8898206, PMID 1385409, PMID 1309651, PMID 7916667, PMID 9880589, PMID 10766861, PMID 10762351, PMID 9843794